Reaction: Plasmoredoxin,oxidized + 2 glutathione = Plasmoredoxin,reduced + glutathione disulfide
Not balanced or not checked.
Compounds:
- Plasmoredoxin,oxidized (MNXM1094006; biggM:plrxox)
- glutathione (MNXM490899; chebi:57925), C10H16N3O6S, charge -1, SMILES [NH3+][C@@H](CCC(=O)N[C@@H](CS)C(=O)NCC(=O)[O-])C(=O)[O-]
- Plasmoredoxin,reduced (MNXM1094007; biggM:plrxrd)
- glutathione disulfide (MNXM1371191; chebi:58297), C20H30N6O12S2, charge -2, SMILES [NH3+][C@@H](CCC(=O)N[C@@H](CSSC[C@H](NC(=O)CC[C@H]([NH3+])C(=O)[O-])C(=O)NCC(=O)[O-])C(=O)NCC(=O)[O-])C(=O)[O-]

The same reaction in each source database:
- BiGG: 2 Reduced glutathione + Plasmoredoxin,oxidized = Oxidized glutathione + Plasmoredoxin,reduced

Names: Plasmoredoxin reductase(Glutathione); Plasmoredoxin reductase(Glutathione,apicoplast)

Source identifiers: BiGG PLRXR, BiGG PLRXRc
MetaNetX MNXR162273
